Pathway figure: Illustration of the Hedghog (Hh) signalling activation
Paper: Molecular signalling in hepatocellular carcinoma: Role of and crosstalk among Wnt/β-catenin, Sonic Hedgehog, Notch and Dickkopf-1. Alexandros Giakoustidis, et al. Can J Gastroenterol Hepatol. 2015 May;29(4):209-217. PMC4444031, F4
Possible Homo sapiens genes, matched automatically to the figure's text: DKK1, LRP6, LRP5, RHOA, CTNNB1, APC, NLK, JUN

Caption: Illustration of the Hedghog (Hh) signalling activation. Hh pathway is silent when Hh ligands are absent. Hh signalling is initiated by a family of ligands (Sonic Hh, Indian Hh and Desert Hh) that interact with a cell-surface receptor (Patched [Ptc]; Smoothened [Smo]) and other intracellular factors, permitting the stabilization and accumulation of glioblastoma (Gli) transcription factors. Gli proteins undergo phosphorylation by various intracellular kinases (protein kinase A, glycogen synthase kinase 3β, glycogen sythanse kinase [GSK]), become ubiquitinated, and degrade. APC Adenomatous polyposis coli; CaCN Calcineurin; DKK1 Dickkopf1; DSV Dishevelled; Fz Frizzled; JNK C-jun N-terminal kinase; LEF Lymphoid enhancer factor; LRP5/6 Low-density lipoprotein receptor-related protein 5/6; NLK Nemo-like kinase; NFAT Nuclear factor of activated T cells; ROCK Rho-associated kinase; TCF T-cell factor
